MNXR161564: Phospholipid: diacylglycerol acyltransferase (18:2(9Z,12Z)/16:0/16:1(9Z))

Reaction: 1,2-Diacyl-sn-glycerol(18:2(9Z,12Z)/16:0) + Phosphatidylcholine(14:0/16:1(9Z)) = 1-14:0-2-lysophosphatidylcholine + Triacylglycerol (18:2(9Z,12Z)/16:0/16:1(9Z))
Not balanced or not checked.
Compounds:
- 1,2-Diacyl-sn-glycerol(18:2(9Z,12Z)/16:0) (MNXM1091552; biggM:12dgr182n6160)
- Phosphatidylcholine(14:0/16:1(9Z)) (MNXM1093704; biggM:pc1401619Z)
- 1-14:0-2-lysophosphatidylcholine (MNXM1091648; biggM:1agpc140)
- Triacylglycerol (18:2(9Z,12Z)/16:0/16:1(9Z)) (MNXM1094222; biggM:tag182n61601619Z)

The same reaction in each source database:
- BiGG PLDAGAT_LNA_PALM_HDE_PC_1_c (Phospholipid: diacylglycerol acyltransferase (18:2(9Z,12Z)/16:0/16:1(9Z))): 1-14:0-2-lysophosphatidylcholine + Triacylglycerol (18:2(9Z,12Z)/16:0/16:1(9Z)) = Phosphatidylcholine(14:0/16:1(9Z)) + 1,2-Diacyl-sn-glycerol(18:2(9Z,12Z)/16:0)
